Parageobacillus thermoglucosidasius NCIMB 11955 genome-scale model (BioModels BIOMD0000001084): 00040 - Pentose and glucuronate interconversions
Organism: Parageobacillus thermoglucosidasius
15 reactions and 20 genes.

- UTP + D-Glucose → Pyrophosphate + UDP-glucose + H+ in the cytosol. UTP:alpha-D-glucose-1-phosphate uridylyltransferase (EC 2.7.7.9, 2.7.7.64), encoded by RTMO02542 or RTMO02543 or RTMO00242 or RTMO02540 or RTMO02020.
- H2O + UDP-glucose + 2 NAD+ → UDP-glucuronate + 2 NADH + 3 H+ in the cytosol. UDP-glucose:NAD+ 6-oxidoreductase (EC 1.1.1.22), encoded by RTMO02018 or RTMO00301.
- D-Glucose ⇌ D-Fructose in the cytosol. D-glucose aldose-ketose-isomerase (EC 5.3.1.5), encoded by RTMO01748.
- NAD+ + D-Sorbitol ⇌ D-Fructose + NADH + H+ in the cytosol. D-Glucitol:NAD+ 2-oxidoreductase (EC 1.1.1.14, 1.1.1.15), encoded by RTMO01422 or RTMO01419.
- D-Xylose ⇌ D-Xylulose in the cytosol. D-xylose aldose-ketose-isomerase (EC 5.3.1.5), encoded by RTMO01748.
- ATP + D-Xylulose → D-Xylulose 5-phosphate + ADP in the cytosol. ATP:D-xylulose 5-phosphotransferase (EC 2.7.1.17), encoded by RTMO01749.
- D-Ribulose 5-phosphate ⇌ D-Xylulose 5-phosphate in the cytosol. D-Ribulose-5-phosphate 3-epimerase (EC 5.1.3.1), encoded by RTMO04040.
- L-Ribulose 5-phosphate ⇌ D-Xylulose 5-phosphate in the cytosol. L-ribulose-5-phosphate 4-epimerase (EC 5.1.3.4), encoded by RTMO02157.
- L-Arabinose ⇌ L-Ribulose in the cytosol. L-Arabinose aldose-ketose-isomerase (EC 5.3.1.4), encoded by RTMO01728.
- ATP + L-Ribulose → L-Ribulose 5-phosphate + ADP in the cytosol. ATP:L-ribulose 5-phosphotransferase (EC 2.7.1.16), encoded by RTMO01727.
- ATP + L-Xylulose (xylu__L_c) → L-Xylulose (xu1p__D_c) + ADP in the cytosol. ATP:L-xylulose 1-phosphotransferase (EC 2.7.1.5), encoded by RTMO00470.
- L-Xylulose (xu1p__D_c) ⇌ Glycolaldehyde + Glyceronephosphate in the cytosol. L-xylulose 1-phosphate glycolaldehyde-lyase (glycerone-phosphate-forming) (EC 4.1.2.19), encoded by RTMO00472.
- H+ + L-Rhamnulose 1-phosphate ⇌ Glyceronephosphate + L-Lactaldehyde in the cytosol. Rhamnulose-1-phosphate aldolase (EC 4.1.2.19), encoded by RTMO06025.
- ATP + L-Rhamnulose → H+ + ADP + L-Rhamnulose 1-phosphate in the cytosol. Rhamnulokinase (EC 2.7.1.5), encoded by RTMO06024.
- UTP + beta-L-Arabinose 1-phosphate → Pyrophosphate + UDP-L-arabinose in the cytosol. UDP-sugar pyrophosphorylase (EC 2.7.7.64), encoded by RTMO06067.